Possible Homo sapiens genes, matched automatically to the figure's text: FGF21, APOB, RAB2A, HSD17B13
Possible Mus musculus genes, matched automatically to the figure's text: Fgf21, Apob, Rab2a, Hsd17b13

Caption: Summary of results and work model. A graphical abstract was created to summarize the key findings of this study, outlining a multistep regulatory pathway. VLDL assembly and maturation (steps 1–3): newly assembled VLDL2 particles are transported from the ER to the Golgi via COPII vesicles. At the Golgi, the Rab2A–HSD17B13 complex mediates lipid droplet–Golgi contacts, facilitating lipid transfer to support VLDL1 maturation. CREBH activation and signaling (steps 4–6): full-length CREBH resides in the ER and is transported to the Golgi under specific conditions, where its proteolytic cleavage—partially dependent on APOB availability—generates the active N-terminal fragment. This fragment translocates to the nucleus and drives transcription of Fsp27β, Fgf21, and Apoa4. Systemic metabolic regulation (steps 7–9): secreted FGF21 promotes adipose tissue lipolysis; ApoA-IV enhances VLDL lipidation and expansion in the Golgi; and lipid droplet–localized FSP27β facilitates hepatic lipid storage. Pathophysiological perturbations: in Rab2A-deficient hepatocytes, disrupted lipid droplet–Golgi contacts reduce lipid flux to the Golgi, impairing VLDL maturation. This leads to APOB accumulation in the Golgi, which promotes CREBH cleavage and elevates FGF21 expression. During fasting, AMPK-mediated suppression of Rab2A activity, combined with partial inhibition of APOB ER-to-Golgi transport, further reduces VLDL secretion. These changes are sensed by CREBH, enhancing its activation and driving a transcriptional program that adaptively regulates systemic lipid homeostasis. Graphical abstract created with BioRender (Chen, 2025; https://BioRender.com/7gyj0x2). AMPK, AMP-activated protein kinase; APOB, apolipoprotein B; COPII, coat protein complex II; CREBH, cAMP-responsive element–binding protein H; ER, endoplasmic reticulum; VLDL, very low–density lipoprotein
Paper: Rab2A modulates liver fibroblast growth factor 21 (FGF21) expression and systemic metabolism via apolipoprotein B–CREBH signaling. Zi-yue Chen, et al. J Biol Chem. 2026 Jan;302(1). PMC12774766, F7
Pathway figure: Results and work model
